Pathway: glyoxylate cycle
Organism: Shigella flexneri

Class: Carbohydrate metabolism

Sub-pathway: (S)-malate from isocitrate
Step 2 of 2: Malate synthase G, gene glcB (SF3015), UniProt P59663, EC 2.3.3.9
  glyoxylate + acetyl-CoA + H2O = (S)-malate + CoA + H(+) [RHEA:18181]
  Cofactors: Mg(2+)
  Location: Cytoplasm
  Function: Involved in the glycolate utilization. Catalyzes the condensation and subsequent hydrolysis of acetyl-coenzyme A (acetyl-CoA) and glyoxylate to form malate and CoA.
  Evidence for the pathway: by sequence model
